Kinetic measurements of one enzymatic reaction
Candida tenuis: aldehyde reductase (EC 1.1.1.21).
  - forward direction; rate law Michaelis-Menten; recombinant; pH 7, 25 °C; Km(4-Chlorobenzaldehyde) 0.0018 ± 0.0002 M, kcat 18.5 ± 0.7 s^-1, concentration(4-Chlorobenzaldehyde) 0.00036 to 0.009 M, concentration(unknown compound) 2e-08 M, kcat/Km(4-Chlorobenzaldehyde) 1.057e+04 M^-1 s^-1, concentration(NADH) 0.0002 M
Rattus norvegicus: 3(or 17)beta-hydroxysteroid dehydrogenase (EC 1.1.1.51), Akr1c12 (Q2MHD9). Source: Molecular cloning of a novel type of rat cytoplasmic 17beta-hydroxysteroid dehydrogenase distinct from the type 5 isozyme (PMID 16788056).
  - forward direction; tissue liver; concentration(NADH) 0.0001 M, concentration(4-Chlorobenzaldehyde) 0.001 M, IC50(NAD+) 0.001 M
  - forward direction; tissue liver; rate law Michaelis-Menten; recombinant; pH 7.4, 25 °C; kcat 0.2167 s^-1, Km(4-Chlorobenzaldehyde) 2.8e-05 M, concentration(NADH) 0.0001 M, kcat/Km(4-Chlorobenzaldehyde) 7667 M^-1 s^-1

Reaction: NADH + H+ + 4-Chlorobenzaldehyde <-> NAD+ + p-Chlorobenzyl alcohol (SABIO-RK)
MetaNetX Reaction: MNXR130037